Pathway: lipoprotein biosynthesis (signal peptide cleavage)
Organism: Tolumonas auensis (strain DSM 9187 / NBRC 110442 / TA 4)

Class: Protein modification

Member: Lipoprotein signal peptidase, gene lspA (Tola_2953), UniProt C4LD11, EC 3.4.23.36
  Release of signal peptides from bacterial membrane prolipoproteins. Hydrolyzes -Xaa-Yaa-Zaa-|-(S,diacylglyceryl)Cys-, in which Xaa is hydrophobic (preferably Leu), and Yaa (Ala or Ser) and Zaa (Gly or Ala) have small, neutral side chains.
  Location: Cell inner membrane; Multi-pass membrane protein
  Function: This protein specifically catalyzes the removal of signal peptides from prolipoproteins.
  Evidence for the pathway: by sequence model
